MNXR185238: reaction in the MetaNetX namespace

Reaction: N-terminal-L-alanine + L-methionine = N-terminal L-methionyl-L-alanine residue + H2O
Not balanced or not checked.

The same reaction in each source database:
- ModelSEED rxn43566: H2O + L-methionyl-L-alanyl-Protein = L-Methionine + N-terminal-L-alanine
